Pathway figure: Metabolic pathway of irinotecan activation into SN-38(Reproduced with permission from [])
Paper: Cancer nanomedicine: a review of recent success in drug delivery. Stephanie Tran, et al. Clin Transl Med. 2017;6:44. PMC5725398, F5
Text mining of the figure suggests these Mus musculus genes: Eo, oh, Hc
